Relations of Homo sapiens CYP4A22 in Comparative Toxicogenomics Database, through Pathway Commons

CYP4A22 is affected by Heliotrine [PMID 26100227]; N,N-diethyl-m-toluamide [PMID 27091632]; O-methyleugenol [PMID 32234424]; Senkirkine [PMID 26100227]; aristolochic acid A [PMID 33212167]; benzo[a]pyrene [PMID 27901495, 32234424]; bisphenol A [PMID 31601247]; fenofibrate [PMID 25572481]; fipronil [PMID 27091632]; perfluorooctane-1-sulfonic acid [PMID 18923995, 27153767, 32790152]; perfluorooctanoic acid [PMID 27153767, 32588087, 32790152]; pyrrolizidine alkaloid [PMID 26100227].